MNXR186964: reaction in the MetaNetX namespace

Reaction: acetyl-CoA + malonyl-CoA + 2 NADPH = CO2 + 2 NADP(+) + CoA + a long-chain fatty acyl-CoA
Not balanced or not checked.
Compounds:
- acetyl-CoA (MNXM1104266; chebi:57288), C23H34N7O17P3S, charge -4, SMILES CC(=O)SCCNC(=O)CCNC(=O)[C@H](O)C(C)(C)COP(=O)([O-])OP(=O)([O-])OC[C@H]1O[C@@H](N2C=NC3=C2N=CN=C3N)[C@H](O)[C@@H]1OP(=O)([O-])[O-]
- malonyl-CoA (MNXM1106093; chebi:57384), C24H33N7O19P3S, charge -5, SMILES CC(C)(COP(=O)([O-])OP(=O)([O-])OC[C@H]1O[C@@H](N2C=NC3=C2N=CN=C3N)[C@H](O)[C@@H]1OP(=O)([O-])[O-])[C@@H](O)C(=O)NCCC(=O)NCCSC(=O)CC(=O)[O-]
- NADPH (MNXM738702; chebi:57783), C21H26N7O17P3, charge -4, SMILES NC(=O)C1=CN([C@@H]2O[C@H](COP(=O)([O-])OP(=O)([O-])OC[C@H]3O[C@@H](N4C=NC5=C4N=CN=C5N)[C@H](OP(=O)([O-])[O-])[C@@H]3O)[C@@H](O)[C@H]2O)C=CC1
- CO2 (MNXM13; chebi:16526), CO2, charge 0, SMILES O=C=O
- NADP(+) (MNXM5; chebi:58349), C21H25N7O17P3, charge -3, SMILES NC(=O)C1=CC=C[N+]([C@@H]2O[C@H](COP(=O)([O-])OP(=O)([O-])OC[C@H]3O[C@@H](N4C=NC5=C4N=CN=C5N)[C@H](OP(=O)([O-])[O-])[C@@H]3O)[C@@H](O)[C@H]2O)=C1
- CoA (MNXM727276; chebi:57287), C21H32N7O16P3S, charge -4, SMILES CC(C)(COP(=O)([O-])OP(=O)([O-])OC[C@H]1O[C@@H](N2C=NC3=C2N=CN=C3N)[C@H](O)[C@@H]1OP(=O)([O-])[O-])[C@@H](O)C(=O)NCCC(=O)NCCS
- a long-chain fatty acyl-CoA (MNXM734221; metacycM:Long-Chain-Acyl-CoAs), C34H55N7O17P3S*, charge -4, SMILES [*]CCCCCCCCCCCCC(=O)SCCNC(=O)CCNC(=O)[C@H](O)C(C)(C)COP(=O)([O-])OP(=O)([O-])OC[C@H]1O[C@@H](N2C=NC3=C2N=CN=C3N)[C@H](O)[C@@H]1OP(=O)([O-])[O-]

The same reaction in each source database:
- ModelSEED rxn46599: 2 NADPH + Acetyl-CoA + 4 H+ + Malonyl-CoA = 2 NADP + CoA + CO2 + Long-Chain-Acyl-CoAs
